# Glutamate (made or released through SLC1A3+GLS2)
Organism: Homo sapiens

Receptors in cell-cell communication lists:
- GRIA1 (Glutamate receptor 1): listed by CellPhoneDB v5; Signaling by Glutamate; ligand-receptor
- GRIA2 (Glutamate receptor 2): listed by CellPhoneDB v5; Signaling by Glutamate; ligand-receptor
- GRIA3 (Glutamate receptor 3): listed by CellPhoneDB v5; Signaling by Glutamate; ligand-receptor
- GRIA4 (Glutamate receptor 4): listed by CellPhoneDB v5; Signaling by Glutamate; ligand-receptor
- GRIK1 (Glutamate receptor ionotropic, kainate 1): listed by CellPhoneDB v5; Signaling by Glutamate; ligand-receptor
- GRIK1+GRIK4: listed by CellPhoneDB v5; Signaling by Glutamate; ligand-receptor
- GRIK1+GRIK5: listed by CellPhoneDB v5; Signaling by Glutamate; ligand-receptor
- GRIK2 (Glutamate receptor ionotropic, kainate 2): listed by CellPhoneDB v5; Signaling by Glutamate; ligand-receptor
- GRIK2+GRIK4: listed by CellPhoneDB v5; Signaling by Glutamate; ligand-receptor
- GRIK2+GRIK5: listed by CellPhoneDB v5; Signaling by Glutamate; ligand-receptor
- GRIK3 (Glutamate receptor ionotropic, kainate 3): listed by CellPhoneDB v5; Signaling by Glutamate; ligand-receptor
- GRIK3+GRIK4: listed by CellPhoneDB v5; Signaling by Glutamate; ligand-receptor
- GRIK3+GRIK5: listed by CellPhoneDB v5; Signaling by Glutamate; ligand-receptor
- GRIN1+GRIN2A: listed by CellPhoneDB v5; Signaling by Glutamate; ligand-receptor
- GRIN1+GRIN2B: listed by CellPhoneDB v5; Signaling by Glutamate; ligand-receptor
- GRIN1+GRIN2C: listed by CellPhoneDB v5; Signaling by Glutamate; ligand-receptor
- GRIN1+GRIN2D: listed by CellPhoneDB v5; Signaling by Glutamate; ligand-receptor
- GRM1 (Metabotropic glutamate receptor 1): listed by CellPhoneDB v5; Signaling by Glutamate; ligand-receptor
- GRM2 (Metabotropic glutamate receptor 2): listed by CellPhoneDB v5; Signaling by Glutamate; ligand-receptor
- GRM3 (Metabotropic glutamate receptor 3): listed by CellPhoneDB v5; Signaling by Glutamate; ligand-receptor
- GRM4 (Metabotropic glutamate receptor 4): listed by CellPhoneDB v5; Signaling by Glutamate; ligand-receptor
- GRM5 (Metabotropic glutamate receptor 5): listed by CellPhoneDB v5; Signaling by Glutamate; ligand-receptor
- GRM6 (Metabotropic glutamate receptor 6): listed by CellPhoneDB v5; Signaling by Glutamate; ligand-receptor
- GRM7 (Metabotropic glutamate receptor 7): listed by CellPhoneDB v5; Signaling by Glutamate; ligand-receptor
- GRM8 (Metabotropic glutamate receptor 8): listed by CellPhoneDB v5; Signaling by Glutamate; ligand-receptor